STATs

Organism: Homo sapiens

Subunits:
Signal transducer and activator of transcription 3 (STAT3, UniProt P40763). Signal transducer and transcription activator that mediates cellular responses to interleukins, KITLG/SCF and other growth factors. May mediate cellular responses to activated FGFR1, FGFR2, FGFR3 and FGFR4. Binds to the interleukin-6 (IL-6)-responsive elements identified in the promoters of various acute-phase protein genes. Activated by IL31 through IL31RA. Cytoplasmic STAT3 represses macroautophagy by inhibiting EIF2AK2/PKR activity. Plays an important role in host defense in methicillin-resistant S.aureus lung infection by regulating the expression of the antimicrobial lectin REG3G (By similarity).
Signal transducer and activator of transcription 1-alpha/beta (STAT1, UniProt P42224). Signal transducer and transcription activator that mediates cellular responses to interferons (IFNs), cytokine KITLG/SCF and other cytokines and other growth factors. Following type I IFN (IFN-alpha and IFN-beta) binding to cell surface receptors, signaling via protein kinases leads to activation of Jak kinases (TYK2 and JAK1) and to tyrosine phosphorylation of STAT1 and STAT2. The phosphorylated STATs dimerize and associate with ISGF3G/IRF-9 to form a complex termed ISGF3 transcription factor, that enters the nucleus (PubMed:28753426). ISGF3 binds to the IFN stimulated response element (ISRE) to activate the transcription of IFN-stimulated genes (ISG), which drive the cell in an antiviral state. In response to type II IFN (IFN-gamma), STAT1 is tyrosine- and serine-phosphorylated (PubMed:26479788). It then forms a homodimer termed IFN-gamma-activated factor (GAF), migrates into the nucleus and binds to the IFN gamma activated sequence (GAS) to drive the expression of the target genes, inducing a cellular antiviral state. Becomes activated in response to KITLG/SCF and KIT signaling. May mediate cellular responses to activated FGFR1, FGFR2, FGFR3 and FGFR4.
Signal transducer and activator of transcription 2 (STAT2, UniProt P52630). Signal transducer and activator of transcription that mediates signaling by type I IFNs (IFN-alpha and IFN-beta). Following type I IFN binding to cell surface receptors, Jak kinases (TYK2 and JAK1) are activated, leading to tyrosine phosphorylation of STAT1 and STAT2. The phosphorylated STATs dimerize, associate with IRF9/ISGF3G to form a complex termed ISGF3 transcription factor, that enters the nucleus. ISGF3 binds to the IFN stimulated response element (ISRE) to activate the transcription of interferon stimulated genes, which drive the cell in an antiviral state.
Signal transducer and activator of transcription 6 (STAT6, UniProt P42226). Carries out a dual function: signal transduction and activation of transcription. Involved in IL4/interleukin-4- and IL3/interleukin-3-mediated signaling.

Regulation:
Specific adaptor molecules activates (+) STATs
Signal transducer and activator of transcription 3 activates (+) STATs